Systemic pro-inflammatory response facilitates the development of cerebral edema during short hypoxia.
Systemic pro-inflammatory response facilitates the development of cerebral edema during short hypoxia. Ting-Ting Song, et al. J Neuroinflammation. 2016;13:63. PMC4788817, F6

Integrated results of this study to diagrammatically show how LPS-induced systemic inflammation facilitates the onset of cerebral edema under short-term hypoxia in rats by (1) LPS-induced pro-inflammatory pathway which activates AQP4 and contributes to water permeability of astrocytes via TLR4 signaling MAPKs and NF-κB, (2) short-term hypobaric hypoxia which reduced Na+-K+-ATPase activity resulting in water inflow in astrocytes, (3) LPS + hypoxia-induced leakage of BBB resulting in vasogenic edema. All together, these factors contribute to brain edema. Under prolonged hypoxia, systemic inflammation may worsen the cerebral edema by (1) LPS plus hypoxia-induced astrocyte cytotoxic swelling; (2) LPS plus hypoxia-activated cortical microglia release of cytokines, which further stimulate astrocyte swelling; and (3) hypoxia further reducing Na+-K+-ATPase activity, and LPS + hypoxia triggering leakage of BBB. This mechanism in rats may describe the onset and deterioration of HACE in human

Possible Homo sapiens genes, matched automatically to the figure's text: CRH, TLR4, CRHR1, AQP4
Possible Mus musculus genes, matched automatically to the figure's text: Crh, Crhr1, Aqp4, H20
